Regulator: BECN1
Type: protein
Organism: Homo sapiens
Identifier: Q14457
Protein name: Beclin-1

Targets:
- BECN1 up-regulates Autophagosome_formation (phenotype) (indirect). PMID 20921139
- BECN1 up-regulates the activity of ZWINT by binding. PMID 23478334
- BECN1 is a component of Vps34 Complex I (complex). PMID 30397185
- BECN1 is a component of Vps34 Complex II (complex). PMID 30397185
- BECN1 stabilizes USP10 by deubiquitination. PMID 21962518
- BECN1 stabilizes USP13 by deubiquitination. PMID 21962518